Organism: Mus musculus
Source: MouseCyc (gene list; steps from MetaCyc)

Reaction steps:
1. 2'-hydroxygenistein + prenyl diphosphate => 2,3-dehydrokievitone + diphosphate (EC 2.5.1.1)
2. 2'-hydroxygenistein + NADPH + H+ => dalbergioidin + NADP+ (EC 1.3.1.51)
3. dalbergioidin + prenyl diphosphate => kievitone + diphosphate
4. 2,3-dehydrokievitone + NADPH => kievitone + NADP+
   follows step 1

Genes (2): Fdps, Ggps1

Pathway name: kievitone biosynthesis

Identifier: PWY-4681
Pathway class: Isoflavonoid Phytoalexin Biosynthesis; Isoflavonoid Biosynthesis
Part of: superpathway of isoflavonoids (via naringenin)
Linked pathways: 2'-hydroxygenistein -> wighteone and luteone biosynthesis
Expected taxonomic range: Fabaceae
